# Acetylcholinesterase (ACHE, UniProt P22303)

Organism: Homo sapiens
EC: 3.1.1.7

## Reactions catalysed
Acetylcholine  => Choline

## Function
Terminates signal transduction at the neuromuscular junction by rapid hydrolysis of the acetylcholine released into the synaptic cleft. Role in neuronal apoptosis.